Gallic Acid
Gallus gallus, Comparative Toxicogenomics Database, MeSH D005707

Gallic Acid results in decreased expression of protein:
- IL6, VEGFA (PMID 23406025)

Gallic Acid results in increased expression of mRNA:
- HIF1A (PMID 23406025)

Gallic Acid results in increased expression of protein:
- TNF (PMID 23406025)
